general bacterial porin, GBP family
KEGG ortholog K03285
Symbol: TC.GBP

## Functional classification
* KEGG Orthology (KO) > Not Included in Pathway or Brite > Unclassified: signaling and cellular processes > Transport

## Cross-references
* COG: COG3203
* TC: 1.B.1
